Candidate Homo sapiens genes, from OCR of the figure and alias matching: CGAS, IRF3, TNF

Caption: cGAS-STING Pathway inhibition by HCQ and CQ: DNA sensor cGAS (cyclic GMP-AMP synthase) can recognize DNA of viral/bacterial origin and synthesize a dinucleotide molecule, cGAMP (2′, 5′-cyclic GMP-AMP dinucleotide). Newly synthesized cGAMP can activate an endoplasmic reticulum (ER)-associated protein STING (Stimulator of interferon genes). STING potentially activates the transcription factors IRF3 and NF-kB, which can then migrate to the nucleus and lead to the transcription of type I IFNs and cytokines. Although HCQ/CQ doesn’t directly bind to the active site of cGAS, these molecules can occupy the minor grooves of DNA molecule and prevent association with cGAS
Paper: Mutagenic, Genotoxic and Immunomodulatory effects of Hydroxychloroquine and Chloroquine: a review to evaluate its potential to use as a prophylactic drug against COVID-19. Allan Giri, et al. Genes Environ. 2020;42:25. PMC7462746, Fig. 6
Pathway figure: cGAS-STING Pathway inhibition by HCQ and CQ: DNA sensor cGAS (cyclic GMP-AMP synthase) can recognize DNA of viral/bacterial origin and synthesize a dinucleotide molecule, cGAMP (2′, 5′-cyclic GMP-AMP dinucleotide)
